GPR78 (G protein-coupled receptor 78)
Signalling relations curated in SPIKE. Organism: Homo sapiens.

- Member of: Rhodopsin-alpha (family)